Multiple signaling pathways are upregulated in MCF7 parathyroid hormone-related protein-overexpressing cells
Parathyroid Hormone-Related Protein Negatively Regulates Tumor Cell Dormancy Genes in a PTHR1/Cyclic AMP-Independent Manner. Rachelle W. Johnson, et al. Front Endocrinol (Lausanne). 2018;9:241. PMC5964132, Figure 4

Multiple signaling pathways are upregulated in MCF7 parathyroid hormone-related protein-overexpressing cells. (A) STRING network analysis of the top 250 upregulated genes (with log2 fold change >1 and p < 0.05). Colors of each node correspond to the KEGG pathway indicated in (C). (B) STRING network analysis of the top 250 downregulated genes (with log2 fold change <−1 and p < 0.05). (C) KEGG biological pathways significantly enriched for in the STRING analysis of the top 250 upregulated genes. There were no significantly enriched KEGG biological pathways for the top 250 downregulated genes. Colors correspond to the nodes in (A).

Candidate Homo sapiens genes, from OCR of the figure and alias matching: AFF2, EREG, AREG, FUOM, AR, BMPER, PELO
